# 2,5-Dichloro-4-oxohex-2-enedioate
KEGG compound C12835
Also called: 2,5-Dichloro-4-oxohex-2-enedioic acid

Properties
Formula: C6H4Cl2O5
Exact mass: 225.9436
Mol weight: 227.00

Reactions
2,5-Dichloro-carboxymethylenebut-2-en-4-olide + H2O <=> 2,5-Dichloro-4-oxohex-2-enedioate (R06835, EC 3.1.1.45)
2,5-Dichloro-4-oxohex-2-enedioate + 2 NADH + 2 H+ <=> 2-Chloro-3-oxoadipate + Hydrochloric acid + 2 NAD+ (R06848, EC 1.3.1.32)

Pathways
Chlorocyclohexane and chlorobenzene degradation (map00361)
Metabolic pathways (map01100)
Microbial metabolism in diverse environments (map01120)

Classification
Lipids > FA  Fatty acyls > FA01 Fatty Acids and Conjugates > FA0109 Halogenated fatty acids

Cross-references
PubChem: 583224
ChEBI: 177587 19373 31074
LIPIDMAPS: LMFA01090152
J-GLOBAL: J2.783.869C
